microRNA: hsa-miR-6827-3p
Species: Mus musculus
Database: miRTarBase
Content: experimentally tested microRNA to target interactions; genes are those of the organism named

Weak evidence from HITS-CLIP聽, PMID 24038734 (1):
H6pd
